ITGA9-ITGB1-SPP1 complex

Organism: Homo sapiens

Subunits:
Integrin alpha-9 (ITGA9, UniProt Q13797). Integrin alpha-9/beta-1 (ITGA9:ITGB1) is a receptor for VCAM1, cytotactin and osteopontin. It recognizes the sequence A-E-I-D-G-I-E-L in cytotactin.
Integrin beta-1 (ITGB1, UniProt P05556)
Osteopontin (SPP1, UniProt P10451). Binds tightly to hydroxyapatite. Appears to form an integral part of the mineralized matrix. Probably important to cell-matrix interaction.